Cholesterol biosynthesis pathway in cancer cells
Role of de novo cholesterol synthesis enzymes in cancer. Jie Yang, et al. J Cancer. 2020;11(7):1761-1767. PMC7052851, F1

Cholesterol biosynthesis pathway in cancer cells. Inhibitors of HMGCR, statins could exert anti-cancer effects through AKT, p53, BMP, ROS. And OSC through PI3K promoted cancer growth. To sum up, HMGCR, SQLE, OSC, ACAT1, SOAT and ABCA1 are the contributing factors in cancers. Statins, ACAT2 and ABCA1 are inhibitors in cancers. SREBP, sterol regulatory element binding protein; ACAT1/2, acetyl-CoA acetyltransferase 1/2; SOAT, sterol-o-acyltransferase; HMGCR, hydroxy-3-methylglutaryl-coenzyme a reductase; SQLE, squalene epoxidase; OSC, oxidosqualene cyclase; ABCA1, ATP-binding cassette transporter A-1; PI3K, phosphatidylinositol 3-kinase; AKT, protein kinase B; ROS, reactive oxygen species; BMP, bone morphogenetic protein.

Candidate Homo sapiens genes, from OCR of the figure and alias matching: ACAT1, ACAT2, HMGCR, SQLE
